UreR regulon
Delftia acidovorans SPH-1, RegPrecise 3

Regulator family: GntR/Others
Regulator locus tag: Daci_5075, Daci_0231
Regulog: UreR - Comamonadaceae
Regulator type: Transcription factor
Size: 8 genes in 3 operons
Method: comparative genomics reconstruction; positions are relative to the first gene's start codon

Regulated operons:
Operon ureH
  Sites: ACTGGTATGACCGGT at -194 (score 5.5); ACTGGTAATACCAGT at -47 (score 5.6)
  ureH (Daci_5077): Ureidoglycolate hydrolase (EC 3.5.3.19)
Operon ureR-ureA-ureB-ureC-ureD
  Site: CGTGGTCTGACCAGT at -45 (score 5.2)
  ureR (Daci_0231): Transcriptional regulator, GntR family
  ureA (Daci_0230): Amino acid ABC transporter, periplasmic substrate-binding protein
  ureB (Daci_0229): Amino acid ABC transporter, permease protein
  ureC (Daci_0228): Amino acid ABC transporter, permease protein
  ureD (Daci_0227): Amino acid ABC transporter, ATP-binding protein
Operon ureT-ureR2
  Sites: ACTGGTATTACCAGT at -94 (score 5.6); ACCGGTCATACCAGT at 53 (score 5.5)
  ureT (Daci_5076): major facilitator superfamily transporter
  ureR2 (Daci_5075): Transcriptional regulator, GntR family
